EC 3.1.6.4: N-acetylgalactosamine-6-sulfatase (BRENDA) (part 2 of 2)
Reaction: D-GalNAc-6-sulfate + H2O = D-GalNAc + sulfate

pH optimum:
- 3.5-4 (6-sulfated oligosaccharide substrates); Homo sapiens [Bielicki 1991]
- 3.5-4 (liver enzyme); Homo sapiens [Bielicki 1995]
- 3.8-4 (hydrolysis of N-acetylgalactosamine 6-sulfate or galactose 6-sulfate); Homo sapiens [Masue 1991]
- 4 (recombinant enzyme); Homo sapiens [Bielicki 1995]
- 4.2 (and a second optimum at pH 5.2, 0.1 M sodium acetate buffer); Homo sapiens [Gloessl 1979]
- 4.4 (and a second optimum at pH 4.9, 0.02 M sodium acetate buffer); Homo sapiens [Gloessl 1979]
- 4.8; Homo sapiens [Singh 1976]
- 4.9 (and a second optimum at pH 4.4, 0.02 M sodium acetate buffer); Homo sapiens [Gloessl 1979]
- 5.2 (and a second optimum at pH 4.2, 0.1 M sodium acetate buffer); Homo sapiens [Gloessl 1979]
- 5.6 (assay at); Rattus norvegicus, Homo sapiens [Cechowska-Pasko 2002, Bhattacharyya 2008]
- 6.5 (release of sulfate from galactose 6-sulfate and N-acetylgalactosamine 6-sulfate); Actinobacillus sp. [Nakazawa 1978]

pH range:
- 3.3-4.2 (pH 3.0: about 45% of maximal activity, pH 4.2: about 55% of maximal activity, hydrolysis of N-acetylgalactosamine 6-sulfate, 0.02 M acetate buffer); Homo sapiens [Masue 1991]
- 5-6 (purified recombinant enzyme); Homo sapiens [Tomatsu 2007b]

Temperature optimum:
- 27 °C (assay at); Paracoccidioides brasiliensis [de Assis 2003]
- 37 °C; Malassezia pachydermatis [Coutinho 2000]

Thermal stability:
- 50 °C (30 min, 50% loss of actuvity); Homo sapiens [Gloessl 1979]
- 55 °C (10 min, 50% loss of activity); Homo sapiens [Gloessl 1979]

Stability:
- freezing and thawing five times do not decrease the enzyme activity; Homo sapiens [Masue 1991]
- freezing to -20°C and immediate thawing decreases the activity by 20%; Homo sapiens [Gloessl 1979]

Storage:
- -20°C, 2 months, 5% loss of activity; Homo sapiens [Masue 1991]
- 4°C, 2 months, 20% loss of activity; Homo sapiens [Masue 1991]
- 4°C, 25 mM sodium acetate, 1 mM beta-glycerophosphate buffer, pH 5.5, several months, no significant loss of acitivity; Homo sapiens [Tomatsu 2007b]
- 4°C, stable for 10 weeks; Homo sapiens [Gloessl 1979]

Cloning:
- expressed in deficient fibroblasts; Homo sapiens [Sukegawa 2000]
- expression in Chinese hamster ovary cells; Homo sapiens [Bielicki 1995]
- expression in Escherichia coli; Homo sapiens [Reyes 2017]
- expression in Escherichiacoli BL21; Homo sapiens [Hernandez 2013]
- expression in MCF-7 cells. Following overexpression of the enzyme, total sulfated glycosaminoglycans, chondroitin 4-sulfate, and chondroitin sulfates decline significantly; Homo sapiens [Bhattacharyya 2008]
- expression in Pichia pastoris; Homo sapiens [Rodriguez-Lopez 2016]
- overexpression in chinese hamster ovary cells; Homo sapiens [Tomatsu 2007b]
- recombinant enzyme expression in Escherichia coli strain BL21 in both soluble and inclusion bodies fractions, rGALNS amounts in inclusion bodies fraction are up to 17fold higher than those observed in the soluble fraction, method optimization, effect of aeration and agitation at bench scale, detailed overview; Homo sapiens [Rodriguez 2010]
- the GALNS gene is located on chromosome 16q24.3, DNA and amino acid sequence determination and analysis of wild-type and mutant genes; Homo sapiens [Laradi 2006]

Purification:
- recombinant precursor enzyme; Homo sapiens [Bielicki 1995]
- two-step affinity chromatography, purified 1317-fold, 71% yield; Homo sapiens [Tomatsu 2007b]

Application:
- medicine (GALNS activity (nmol/17 h/mg protein) is 0-7.4 in samples from mucopolysaccharidosis type IVA patients, as 19.85-93.7 in their parents and as 38.4-164 in the healthy controls. Statistically significant differences are observed between the three groups in terms of enzyme activity. There are no significant differences in enzyme activity by age. The female subjects in both the patient and parents groups show lower enzyme activity compared to the male subjects); Homo sapiens [Shams 2017]
- medicine (Morquio A is an autosomal recessive disease caused by the deficiency of N-acetylgalactosamine-6-sulfate sulfatase, leading to the lysosomal accumulation of keratan-sulfate and chondroitin-6-sulfate); Homo sapiens [Almeciga-Diaz 2008]
- medicine (application of a combined assay for defects in iduronate-2-sulfatase (ID2S) leading to mucopolysaccharidosis II, and N-acetylgalactosamine-6-sulfatase (GALN) and N-acetylgalactosamine-4-sulfatase (ARSB) defects related to mucopolysaccharidosis IVA and MPS VI, respectively. The average enzyme activities of ID2S, GALN, and ARSB in random neonates are 19.6, 1.7, and 13.4 micromol/h/l, respectively. The average enzyme activities of ID2S, GALN, and ARSB in disease-affected individuals are 0.5, 0.3, and 0.3 micromol/h/l, respectively); Homo sapiens [Mashima 2018]
- medicine (diagnosis of Morquio disease since extracts of Morquio fibroblasts are devoid of the enzyme); Homo sapiens [Singh 1976, Pshezhetsky 1996]
- medicine (enzyme defect leads to mucopolysaccharidosis IVA); Homo sapiens [Sukegawa 2000, Terzioglu 2002, Tomatsu 2004]
- medicine (in human prostate cancer tissues, the N-acetylgalactosamine-4-sulfatase ARSB activity is reduced and the galactosamine-N-acetyl-6-sulfatase GALNS activity is increased, compared to normal prostate tissue); Homo sapiens [Bhattacharyya 2017]
- synthesis (increase of recombinant GALNS activity produced in Escherichia coli is obtained with a promoter regulated under sigmas. Additional improvements are observed when osmotic shock is applied. Overexpression of chaperones has no effect on recombinant GALNS activity. High concentrations of sucrose in conjunction with the physiological-regulated promoter proUmod significantly increase the GALNS production and activity); Homo sapiens [Reyes 2017]
- synthesis (production and characterization of an active recombinant N-acetylgalactosamine-6-sulfate sulfatase in Escherichia coli BL21. When native signal peptide is present, higher enzyme activity levels are observed in both soluble and inclusion bodies fractions, and signal peptide removal has a significant impact on enzyme activation. Enzyme activity in the culture media is only detected when signal peptide is presented and the culture is carried out under semi-continuous mode); Homo sapiens [Hernandez 2013]
- synthesis (removal of the native signal peptide and coexpression with human formylglycine-generating enzyme SUMF1 in Pichia pastoris allow an improvement of 4.5fold in the specific GALNS activity. Recombinant GALNS shows a high stability at 4°C, while the activity is markedly reduced at 37 and 45°C. Recombinant GALNS is taken-up by HEK-293 cells and human skin fibroblasts in a dose-dependent manner, without any additional protein or host modification); Homo sapiens [Rodriguez-Lopez 2016]

Names used:
- 6-sulfatase; Rattus norvegicus [Cechowska-Pasko 2002]
- AtsA2; Bifidobacterium breve [Egan 2016]
- chondroitin sulfatase; Streptococcus intermedius, Streptococcus constellatus [Grinwis 2010]
- galactose-6-sulfatase; Homo sapiens [Yang 2012]
- GALNS; Homo sapiens, Mus musculus [Laradi 2006, Parkinson-Lawrence 2007, Bhattacharyya 2008, Tomatsu 2007a, Tomatsu 2007b, Almeciga-Diaz 2008, Rodriguez 2010, Yang 2012, Hernandez 2013]
- N-acetylgalactosamine-6-sulfatase; Homo sapiens [Parkinson-Lawrence 2007]
- N-acetylgalactosamine-6-sulfate sulfatase; Mus musculus, Homo sapiens [Tomatsu 2007a, Almeciga-Diaz 2008]
- N-acetylgalactosamine-6-sulfate sulfatase (recombinant); Homo sapiens [Tomatsu 2007b]

References:
[Gloessl 1979] Gloessl, J.; Truppe, W.; Kresse, H. Purification and properties of N-acetylgalactosamine 6-sulphate sulphatase from human placenta (1979), Biochem. J., 181, 37-46.
[Nakazawa 1978] Nakazawa, K.; Kagabe, K. Galactose-6-sulfatase from Actinobacillus sp. IFO-13310 and its action on sulfated oligosaccharides from keratan sulfate (1978), Biochim. Biophys. Acta, 527, 391-402.
[Singh 1976] Singh, J.; di Ferrante, N.; Niebes, P.; Tavella, D. N-Acetylgalactosamine-6-sulfate sulfatase in man. Absence of the enzyme in Morquio disease (1976), J. Clin. Invest., 57, 1036-1040.
[Pshezhetsky 1996] Pshezhetsky, A.V.; Potier, M. Association of N-acetylgalactosamine-6-sulfate sulfatase with the multienzyme lysosomal complex of beta-galactosidase, cathepsin A, and neuraminidase. Possible implication for intralysosomal catabolism of keratan sulfate (1996), J. Biol. Chem., 271, 28359-28365.
[Bielicki 1995] Bielicki, J.; Fuller, M.; Guo, X.H.; Morris, P.; Hopwood, J.J.; Anson, D.S. Expression, purification and characterization of recombinant human N-acetylgalactosmaine-6-sulphatase (1995), Biochem. J., 311, 333-339.
[Masue 1991] Masue, M.; Sukegawa, K.; Orii, T.; Hashimoto, T. N-Acetylgalactosamine-6-sulfate sulfatase in human placenta: purification and characteristics (1991), J. Biochem., 110, 965-970.
[Bielicki 1991] Bielicki, J.; Hopwood, J.J. Human liver N-acetylgalactosamine 6-sulphatase. Purification and characterization (1991), Biochem. J., 279, 515-520.
[Cechowska-Pasko 2002] Cechowska-Pasko, M.; Wolanska, M.; Pallka, J. Glycosaminoglycan-degrading enzymes in the skin of fasted rats (2002), Comp. Biochem. Physiol. B, 131, 551-557.
[Sukegawa 2000] Sukegawa, K.; Nakamura, H.; Kato, Z.; Tomatsu, S.; Montano, A.M.; Fukao, T.; Toietta, G.; Tortora, P.; Orii, T.; Kondo, N. Biochemical and structural analysis of missense mutations in N-acetylgalactosamine-6-sulfate sulfatase causing mucopolysaccharidosis IVA phenotypes (2000), Hum. Mol. Genet., 9, 1283-1290.
[Terzioglu 2002] Terzioglu, M.; Tokatli, A.; Coskun, T.; Emre, S. Molecular analysis of Turkish mucopolysaccharidosis IVA (Morquio A) patients: identification of novel mutations in the N-acetylgalactosamine-6-sulfate sulfatase (GALNS) gene (2002), Hum. Mutat., 20, 477-478.
[Tomatsu 2004] Tomatsu, S.; Filocamo, M.; Orii, K.O.; Sly, W.S.; Gutierrez, M.A.; Nishioka, T.; Serrato, O.P.; Di Natale, P.; Montano, A.M.; Yamaguchi, S.; Kondo, N.; Orii, T.; Noguchi, A. Mucopolysaccharidosis IVA (Morquio A): identification of novel common mutations in the N-acetylgalactosamine-6-sulfate sulfatase (GALNS) gene in Italian patients (2004), Hum. Mutat., 24, 187-188.
[de Assis 2003] de Assis, C.M.; Gandra, R.F.; Gambale, W.; Shimizu, M.T.; Paula, C.R. Biosynthesis of chondroitinase and hyaluronidase by different strains of Paracoccidioides brasiliensis (2003), J. Med. Microbiol., 52, 479-481.
[Coutinho 2000] Coutinho, S.D.; Paula, C.R. Proteinase, phospholipase, hyaluronidase and chondroitin-sulphatase production by Malassezia pachydermatis (2000), Med. Mycol., 38, 73-76.
[Laradi 2006] Laradi, S.; Tukel, T.; Khediri, S.; Shabbeer, J.; Erazo, M.; Chkioua, L.; Chaabouni, M.; Ferchichi, S.; Miled, A.; Desnick, R.J. Mucopolysaccharidosis type IV: N-acetylgalactosamine-6-sulfatase mutations in Tunisian patients (2006), Mol. Genet. Metab., 87, 213-218.
[Parkinson-Lawrence 2007] Parkinson-Lawrence, E.J.; Muller, V.J.; Hopwood, J.J.; Brooks, D.A. N-acetylgalactosamine-6-sulfatase protein detection in MPS IVA patient and unaffected control samples (2007), Clin. Chim. Acta, 377, 88-91.
[Bhattacharyya 2008] Bhattacharyya, S.; Kotlo, K.; Shukla, S.; Danziger, R.S.; Tobacman, J.K. Distinct effects of N-acetylgalactosamine-4-sulfatase and galactose-6-sulfatase expression on chondroitin sulfates (2008), J. Biol. Chem., 283, 9523-9530.
[Tomatsu 2007a] Tomatsu, S.; Vogler, C.; Montano, A.M.; Gutierrez, M.; Oikawa, H.; Dung, V.C.; Orii, T.; Noguchi, A.; Sly, W.S. Murine model (Galns(tm(C76S)slu)) of MPS IVA with missense mutation at the active site cysteine conserved among sulfatase proteins (2007), Mol. Genet. Metab., 91, 251-258.
[Tomatsu 2007b] Tomatsu, S.; Montano, A.M.; Gutierrez, M.; Grubb, J.H.; Oikawa, H.; Dung, V.C.; Ohashi, A.; Nishioka, T.; Yamada, M.; Yamada, M.; Tosaka, Y.; Trandafirescu, G.G.; Orii, T. Characterization and pharmacokinetic study of recombinant human N-acetylgalactosamine-6-sulfate sulfatase (2007), Mol. Genet. Metab., 91, 69-78.
[Almeciga-Diaz 2008] Almeciga-Diaz, C.J.; Rueda-Paramo, M.A.; Espejo, A.J.; Echeverri, O.Y.; Montano, A.; Tomatsu, S.; Barrera, L.A. Effect of elongation factor 1alpha promoter and SUMF1 over in vitro expression of N-acetylgalactosamine-6-sulfate sulfatase (2008), Mol. Biol. Rep., 36, 1863-1870.
[Grinwis 2010] Grinwis, M.E.; Sibley, C.D.; Parkins, M.D.; Eshaghurshan, C.S.; Rabin, H.R.; Surette, M.G. Characterization of Streptococcus milleri group isolates from expectorated sputum of adult patients with cystic fibrosis (2010), J. Clin. Microbiol., 48, 395-401.
[Rodriguez 2010] Rodriguez, A.; Espejo, A.J.; Hernandez, A.; Velasquez, O.L.; Lizaraso, L.M.; Cordoba, H.A.; Sanchez, O.F.; Almeciga-Diaz, C.J.; Barrera, L.A. Enzyme replacement therapy for MorquioA: an active recombinant N-acetylgalactosamine-6-sulfate sulfatase produced in Escherichia coli BL21 (2010), J. Ind. Microbiol. Biotechnol., 37, 1193-1201.
[Yang 2012] Yang, B.; Bhattacharyya, S.; Linhardt, R.; Tobacman, J. Exposure to common food additive carrageenan leads to reduced sulfatase activity and increase in sulfated glycosaminoglycans in human epithelial cells (2012), Biochimie, 94, 1309-1316.
[Hernandez 2013] Hernandez, A.; Velasquez, O.; Leonardi, F.; Soto, C.; Rodriguez, A.; Lizaraso, L.; Mosquera, A.; Bohorquez, J.; Coronado, A.; Espejo, A.; Sierra, R.; Sanchez, O.F.; Almeciga-Diaz, C.J.; Barrera, L.A. Effect of culture conditions and signal peptide on production of human recombinant N-acetylgalactosamine-6-sulfate sulfatase in Escherichia coli BL21 (2013), J. Microbiol. Biotechnol., 23, 689-698.
[Egan 2016] Egan, M.; Jiang, H.; OConnell Motherway, M.; Oscarson, S.; van Sinderen, D. Glycosulfatase-encoding gene cluster in Bifidobacterium breve UCC2003 (2016), Appl. Environ. Microbiol., 82, 6611-6623 .
[Shams 2017] Shams, S.; Barazandeh Tehrani, M.; Civallero, G.; Minookherad, K.; Giugliani, R.; Setoodeh, A.; Ashtiani, M. Diagnosing mucopolysaccharidosis type IV a by the fluorometric assay of N-acetylgalactosamine-6-sulfate sulfatase activity (2017), J. Diabetes Metab. Disord., 16, 37 .
[Mashima 2018] Mashima, R.; Ohira, M.; Okuyama, T.; Tatsumi, A. Quantification of the enzyme activities of iduronate-2-sulfatase, N-acetylgalactosamine-6-sulfatase and N-acetylgalactosamine-4-sulfatase using liquid chromatography-tandem mass spectrometry (2018), Mol. Genet. Metab. Rep., 14, 36-40 .
[Bhattacharyya 2017] Bhattacharyya, S.; Feferman, L.; Tobacman, J.K. Chondroitin sulfatases differentially regulate Wnt signaling in prostate stem cells through effects on SHP2, phospho-ERK1/2, and Dickkopf Wnt signaling pathway inhibitor (DKK3) (2017), Oncotarget, 8, 242-260 .
[Rodriguez-Lopez 2016] Rodriguez-Lopez, A.; Almeciga-Diaz, C.J.; Sanchez, J.; Moreno, J.; Beltran, L.; Diaz, D.; Pardo, A.; Ramirez, A.M.; Espejo-Mojica, A.J.; Pimentel, L.; Barrera, L.A. Recombinant human N-acetylgalactosamine-6-sulfate sulfatase (GALNS) produced in the methylotrophic yeast Pichia pastoris (2016), Sci. Rep., 6, 29329 .
[Reyes 2017] Reyes, L.; Cardona, C.; Pimentel, L.; Rodriguez-Lopez, A.; Almeciga-Diaz, C. Improvement in the production of the human recombinant enzyme N-acetylgalactosamine-6-sulfatase (rhGALNS) in Escherichia coli using synthetic biology approaches (2017), Sci. Rep., 7, 5844 .